Quinone Biosynthesis in Saccharomyces cerevisiae
Subsystem of OptFlux repository model iMH805_775, a genome-scale metabolic model of Saccharomyces cerevisiae. It holds 17 reactions.

- 3-(4-Hydroxyphenyl)pyruvate + H+ + NADH ⇌ 3-(4-Hydroxyphenyl)lactate + NAD+ in the mitochondrion. 3-(4-hydroxyphenyl-)lactate formation, no gene assigned.
- 3-(4-Hydroxyphenyl)lactate ⇌ trans-4-Hydroxycinnamate + H2O in the mitochondrion. 4-hydroxycinnamate formation, no gene assigned.
- trans-4-Hydroxycinnamate + ATP + CoA ⇌ AMP + p-coumaroyl-CoA + Diphosphate in the mitochondrion. p-coumaroyl-CoA formation, no gene assigned. PMID 11583838.
- CoA + p-coumaroyl-CoA + H2O + NAD+ ⇌ 4-hydroxybenoyl-CoA + Acetyl-CoA + H+ + NADH in the mitochondrion. 4-hydroxybenzoyl-CoA formation, no gene assigned. PMID 11583838.
- 4-hydroxybenoyl-CoA + H2O ⇌ 4-Hydroxybenzoate + CoA + H+ in the mitochondrion. 4-hydroxybenzoate formation, no gene assigned. PMID 11583838.
- 4-Hydroxybenzoate + all-trans-Hexaprenyl diphosphate ⇌ 3-Hexaprenyl-4-hydroxybenzoate + Diphosphate in the mitochondrion. Hydroxybenzoate octaprenyltransferase, mitochondrial, no gene assigned.
- 3-Hexaprenyl-4,5-dihydroxybenzoate + S-Adenosyl-L-methionine ⇌ 3-Hexaprenyl-4-hydroxy-5-methoxybenzoate + S-Adenosyl-L-homocysteine + H+ in the mitochondrion. S-adenosyl-L-methionine:3-hexaprenyl-4,5-dihydroxylate O-methyltransferase, mitochondrial (EC 2.1.1.114), no gene assigned. PMID 15792955.
- 3-Hexaprenyl-4-hydroxy-5-methoxybenzoate ⇌ 2-Hexaprenyl-6-methoxyphenol + CO2 in the mitochondrion. 3-Hexaprenyl-4-hydroxy-5-methoxybenzoate decarboxylase, mitochondrial, no gene assigned. PMID 15792955.
- 2-Hexaprenyl-6-methoxyphenol + O2 ⇌ 2-Hexaprenyl-6-methoxy-1,4-benzoquinone + H2O in the mitochondrion. 2-Hexaprenyl-6-methoxyphenol monooxygenase, mitochondrial (EC 2.1.1.114), no gene assigned. PMID 15792955.
- 2-Hexaprenyl-6-methoxy-1,4-benzoquinone + S-Adenosyl-L-methionine ⇌ 2-hexaprenyl-3-methyl-6-methoxy-1,4-benzoquinone + S-Adenosyl-L-homocysteine + H+ in the mitochondrion. 2-hexaprenyl-6-methoxy-1,4-benzoquinone methyltransferase, mitochondrial (EC 2.1.1.114), no gene assigned. PMID 15792955.
- 2-hexaprenyl-3-methyl-6-methoxy-1,4-benzoquinone + H+ + O2 ⇌ 2-hexaprenyl-3-methyl-5-hydroxy-6-methoxy-1,4-benzoquinone in the mitochondrion. Quinone oxidoreductase (EC 2.1.1.114), no gene assigned.
- 2-hexaprenyl-3-methyl-5-hydroxy-6-methoxy-1,4-benzoquinone + S-Adenosyl-L-methionine ⇌ S-Adenosyl-L-homocysteine + Ubiquinol-6 in the mitochondrion. hexaprenyldihydroxybenzoate methyltransferase (EC 2.1.1.114), no gene assigned.
- 3-Hexaprenyl-4-hydroxybenzoate + 0.5 O2 ⇌ 3-Hexaprenyl-4,5-dihydroxybenzoate in the cytoplasm. 3-Hexaprenyl-4,5-dihydroxybenzoate hydroxylase, mitochondrial, no gene assigned. PMID 15792955.
- chorismate ⇌ 4-Hydroxybenzoate + Pyruvate in the cytoplasm. Chorismate pyruvate lyase, no gene assigned.
- Geranylgeranyl diphosphate + Isopentenyl diphosphate ⇌ all-trans-Pentaprenyl diphosphate + Diphosphate in the cytoplasm. geranylgeranyltranstransferase, no gene assigned. PMID 15792955.
- Isopentenyl diphosphate + all-trans-Pentaprenyl diphosphate ⇌ all-trans-Hexaprenyl diphosphate + Diphosphate in the mitochondrion. trans-pentaprenyltranstransferase, mitochondrial, no gene assigned. PMID 2198286.
- 2-Amino-3-carboxymuconate semialdehyde ⇌ H+ + H2O + Quinolinate in the cytoplasm. Quinolinate Synthase (Eukaryotic), no gene assigned.